beta-D-glucosaminyl-(1->4)-beta-D-glucosamine-6-phosphate (cpd23954) in ModelSEED biochemistry

formula C12H25N2O12P, charge 0, mass 420.0; SMILES [NH3+][C@H]1[C@H](OC2[C@@H](COP(=O)([O-])[O-])O[C@@H](O)[C@H]([NH3+])[C@H]2O)O[C@H](CO)[C@@H](O)[C@@H]1O; InChIKey IVRBEBQPYZRPLG-YGDFVYMXSA-N

MetaCyc CPD-13603

Formed in:
- H2O [inside] + ATP [inside] + beta-D-glucosaminyl-(1->4)-beta-D-glucosamine-6-phosphate [outside] => ADP [inside] + Phosphate [inside] + H+ [inside] + beta-D-glucosaminyl-(1->4)-beta-D-glucosamine-6-phosphate [inside] (rxn18546, EC 3.6.3.18)
- Phosphoenolpyruvate [inside] + 2-amino-4-O-(2-amino-2-deoxy-beta-D-glucopyranosyl)-2-deoxy-beta-D-glucopyranose [outside] <=> Pyruvate [inside] + beta-D-glucosaminyl-(1->4)-beta-D-glucosamine-6-phosphate [inside] (rxn23061)
Consumed in:
- H2O + beta-D-glucosaminyl-(1->4)-beta-D-glucosamine-6-phosphate <=> GLUM + D-Glucosamine phosphate (rxn23060, EC 3.2.1.-)